# DCAF8 (DDB1 and CUL4 associated factor 8)

Organism: Homo sapiens
Source: UbiBrowser, known E3 ligase substrates

E3 family: DWD

Substrates (1):
- MLF2 (myeloid leukemia factor 2): DCAF8 could promote MLF2 degradation through the ubiquitin-proteasome pathway; PMID 32703400
